A KEGG ortholog group

## Pathways
- Two-component system (map02020)
- Biofilm formation - Pseudomonas aeruginosa (map02025)

## Functional classification
- KEGG Orthology (KO) > Brite Hierarchies > Protein families: metabolism > Protein kinases
- KEGG Orthology (KO) > Brite Hierarchies > Protein families: signaling and cellular processes > Two-component system
- Enzymes > 2. Transferases > 2.7  Transferring phosphorus-containing groups > 2.7.13  Protein-histidine kinases > 2.7.13.3  histidine kinase
- Protein kinases > Histidine kinases > Other
- Two-component system > Other families > SagS-HptB-HsbR (swarming activity and biofilm formation)

The ortholog described above: two-component system, sensor histidine kinase
KEGG ortholog K20975
EC: 2.7.13.3

## Genes in model organisms
- Pseudomonas aeruginosa PAO1: ercS'

## Cross-references
- COG: COG0642 COG0745 COG0784 COG2202
- GO: 0000155

## References
- Hsu JL et al. Characterization of the histidine-containing phosphotransfer protein B-mediated multistep phosphorelay system in Pseudomonas aeruginosa PAO1. J Biol Chem 283:9933-44 (2008) doi:10.1074/jbc.M708836200
